Reaction: thiol-containing-reductant:hydroperoxide oxidoreductase
KEGG reaction R07180

## Equation
ROOH + 2 Thiol-containing reductant <=> Alcohol + H2O + Oxidized thiol-containing reductant

## Substrate-product pairs
- Alcohol / ROOH (RC01872)

## Cross-references
- RHEA: 10011
